MNXR174403: aminopeptidase I

Reaction: a proteinogenic amino acid (MNXM1075) = H2O (WATER)
Not balanced or not checked.
Compounds:
- a proteinogenic amino acid (MNXM1075; metacycM:Amino-Acids-20), C2H4NO2*, charge 0, SMILES [*][C@H]([NH3+])C(=O)[O-]
- H2O (WATER; mnx:WATER), H2O, charge 0, SMILES [H]O[H]
EC numbers: 3.4.11.1 (leucyl aminopeptidase)

The same reaction in each source database:
- ModelSEED rxn18026 (aminopeptidase I; 3.4.11.1-RXN.c; FTBL proteins; L-leucine aminopeptidase; aminopeptidase; aminopeptidase II; aminopeptidase III; cathepsin III; leucinamide aminopeptidase; leucinaminopeptidase; leucine aminopeptidase; leucyl aminopeptidase; leucyl peptidase; peptidase S; proteinates FTBL): H2O = Amino-Acids-20
- ModelSEED rxn37977 (3.4.11.1-RXN.d; FTBL proteins; L-leucine aminopeptidase; aminopeptidase; aminopeptidase I; aminopeptidase II; aminopeptidase III; cathepsin III; leucinamide aminopeptidase; leucinaminopeptidase; leucine aminopeptidase; leucyl aminopeptidase; leucyl peptidase; peptidase S; proteinates FTBL): H2O = Amino-Acids-20
